Pathway figure: Schema on supraspinal locomotor control in humans
Paper: Imaging: what can it tell us about parkinsonian gait?. Nicolaas I. Bohnen, et al. Mov Disord. ;28(11):1492-1500. PMC3801220, F1

Caption: Schema on supraspinal locomotor control in humans. The left panel shows the presumed network in healthy subject as derived from animal electrophysiology and human functional imaging. The indirect pathway from frontal cortex via basal ganglia to the brainstem locomotor centers allows modulation of the gait pattern in response to external demands. The direct pathway from motor cortex to the spinal cord can bypass the brainstem centers during undisturbed locomotion. Rhythmic input from the cerebellum conveys with both pathways in the brainstem tegmentum. The insert shows BOLD signal increases during mental imagery of locomotion. The right panel illustrates network changes in PD. The direct pathway (depicted in red) compensates for deficiencies in the indirect pathways but does not allow adequate adaptation of gait to environmental demands. Abbreviations: CLR: cerebellar locomotor region; CPG: central pattern generator; DLPFC: dorsolateral prefrontal cortex; MLR: mesencephalic locomotor region; PMRF, pontomedullary reticular formation; PMC: primary motor cortex; SLR: subthalamic locomotor region; SMA: supplementary motor area. Figure adapted from , , .
